SynGO synapse annotation of Atg9a
Organism: Rattus norvegicus
Type: Gene Ontology causal activity model
Rationale: ATG9 homolog A has been enriched on purified synaptic vesicles and docked synaptic vesicles.. Experimental description: not specified in the study - reference to PMID: 1845915: "Synaptosomes were prepared from rat cerebral cortex"

Annotated activities:
1. activity of Atg9a [PMID 23622064]
   occurs in: synaptic vesicle (part of cerebral hemisphere) [PMID 23622064]

Gene products: Atg9a